3alpha,7alpha,12alpha,24-tetrahydroxy-5beta-cholestan-26-oyl-CoA (Homo sapiens): relations recorded in Recon X
These relations were computed from reaction records, so a cited paper may support only one of the underlying steps.

3alpha,7alpha,12alpha,24-tetrahydroxy-5beta-cholestan-26-oyl-CoA is produced from 3alpha,7alpha,12alpha-trihydroxy-5beta-cholest-24-en-26-oyl-CoA [PMID 11330072].
3alpha,7alpha,12alpha,24-tetrahydroxy-5beta-cholestan-26-oyl-CoA is used to produce 3alpha,7alpha,12alpha-trihydroxy-24-oxo-5beta-cholestan-26-oyl-CoA(4-) [PMID 11330072].